Ortholog: G protein-coupled receptor 87
KEGG ortholog K08389
Symbol: GPR87

Functional classification
* KEGG Orthology (KO) > Brite Hierarchies > Protein families: signaling and cellular processes > G protein-coupled receptors
* G protein-coupled receptors > Rhodopsin family > Lipid > Lysophosphatidic acid

Genes in model organisms
* Homo sapiens (human): GPR87
* Mus musculus (house mouse): Gpr87
* Rattus norvegicus (rat): Gpr87

Cross-references
* GO: 0070915

References
* Lee DK et al. Discovery and mapping of ten novel G protein-coupled receptor genes. Gene 275:83-91 (2001) doi:10.1016/S0378-1119(01)00651-5
* Tabata K et al. The orphan GPCR GPR87 was deorphanized and shown to be a lysophosphatidic acid receptor. Biochem Biophys Res Commun 363:861-6 (2007) doi:10.1016/j.bbrc.2007.09.063
